Curated lipid reactions of one Saccharomyces cerevisiae S288c enzyme (SwissLipids):

- H+ + 1-acylglycerone 3-phosphate + NADPH => 1-acyl-sn-glycero-3-phosphate + NADP+ [RHEA:33376]

Together, these records describe AYR1 (NADPH-dependent 1-acyldihydroxyacetone phosphate reductase, P40471), Saccharomyces cerevisiae S288c.